Expression of JAK2 under normal conditions
Advances in the Diagnosis and Treatment of Myeloproliferative Neoplasms (MPNs). Xinyu Ma, et al. Cancers (Basel). 2025 Oct;17(19). PMC12523517, F1

Expression of JAK2 under normal conditions. In the normal JAK-STAT activation pathway, the JH2 pseudokinase domain of JAK can inhibit the JH1 catalytic domain through hydrophobic interaction and hydrogen bonding. When the extracellular ligand (EPO/TPO) binds to the transmembrane receptor, the receptor dimerizes, leading to the proximity of adjacent JAK2 molecules to each other and phosphorylation activation, followed by phosphorylation of STAT, so that it forms a dimer and enters the nucleus, binds to the gas sequence on the DNA, and activates Pro proliferation/differentiation genes (such as MYC, GATA1)

Text mining of the figure suggests these Homo sapiens genes: EPO, JAK2, GATA1, MYC
